KEGG_BUTANOATE_METABOLISM
Arabidopsis thaliana, PlantGSEA

Butanoate metabolism

Collection: other

Genes (22):
- ACAT2 (acetoacetyl-CoA thiolase 2)
- ALDH2B4 (aldehyde dehydrogenase 2B4)
- ALDH2B7 (aldehyde dehydrogenase 2B7)
- ALDH3I1 (aldehyde dehydrogenase 3I1)
- ALDH5F1 (aldehyde dehydrogenase 5F1)
- ALDH7B4 (aldehyde dehydrogenase 7B4)
- AT2G26800 (Aldolase superfamily protein)
- AT2G34590 (Transketolase family protein)
- AT3G15290 (3-hydroxyacyl-CoA dehydrogenase family protein)
- AT4G16800 (ATP-dependent caseinolytic (Clp) protease/crotonase family protein)
- AT5G06580 (FAD-linked oxidases family protein)
- CSR1 (chlorsulfuron/imidazolinone resistant 1)
- E1 ALPHA (pyruvate dehydrogenase complex E1 alpha subunit)
- ECHIA (enoyl-CoA hydratase/isomerase A)
- GAD (glutamate decarboxylase)
- GAD3 (glutamate decarboxylase 3)
- GAD5 (glutamate decarboxylase 5)
- HMGS (hydroxymethylglutaryl-CoA synthase / HMG-CoA synthase / 3-hydroxy-3-methylglutaryl coenzyme A synthase)
- IAR4 (thiamine diphosphate-binding fold (THDP-binding) superfamily protein)
- MAB1 (Transketolase family protein)
- PDH-E1 ALPHA (pyruvate dehydrogenase E1 alpha)
- PDH-E1 BETA (pyruvate dehydrogenase E1 beta)
